bbs5 (ZFIN:ZDB-GENE-040426-1083)
GO-CAM causal activity model. Organism: Danio rerio.

Annotated activities:
- bbs5 acts causally upstream of or within gastrulation [PMID 20498079]
- bbs5 acts causally upstream of or within pronephros formation [PMID 24559376]
- bbs5 acts causally upstream of or within camera-type eye development [PMID 24559376]
- bbs5 acts causally upstream of or within melanosome transport [PMID 16399798]
- bbs5 acts causally upstream of or within heart looping [PMID 16399798, PMID 24559376]
- bbs5 acts causally upstream of or within camera-type eye photoreceptor cell development [PMID 24559376]
- bbs5 acts causally upstream of or within Kupffer's vesicle development [PMID 16399798]
- bbs5 acts causally upstream of or within pigment granule aggregation in cell center [PMID 16399798]